MNXR160538: phosphoethanolamine transferase c C18 1

Reaction: 1' 4' bisphosphoethanolamin lipidIVa + 1,2-Diacyl-sn-glycerol (dioctadec-11-enoyl, n-C18:1) = 1' Phosphoethanolamin lipidIVa + Phosphatidylethanolamine (dioctadec-11-enoyl, n-C18:1)
Not balanced or not checked.

The same reaction in each source database:
- BiGG PETNENLA181pp (phosphoethanolamine transferase c C18 1): 1,2-Diacyl-sn-glycerol (dioctadec-11-enoyl, n-C18:1) + 1' 4' bisphosphoethanolamin lipidIVa C72H138N4O29P4 = Phosphatidylethanolamine (dioctadec-11-enoyl, n-C18:1) + 1' Phosphoethanolamin lipidIVa C70H132N3O26P3
